UBE2D2: innate immunity interactions
Curated in InnateDB. Organism: Homo sapiens.

- Complex of 3 interactors (ubiquitination reaction; SIAH1 as enzyme, SNCA as enzyme target, UBE2D2 as enzyme). enzymatic study, PMID 18070888
- Complex of 3 interactors (ubiquitination reaction; SIAH1 as enzyme, SNCAIP as enzyme target, UBE2D2 as enzyme). enzymatic study, PMID 15064394
- Complex of 3 interactors (ubiquitination reaction; SIAH2 as enzyme, SNCA as enzyme target, UBE2D2 as enzyme). enzymatic study, PMID 18070888; enzymatic study, PMID 15064394
- Complex of 3 interactors (ubiquitination reaction; SIAH2 as enzyme, SNCAIP as enzyme target, UBE2D2 as enzyme). enzymatic study, PMID 15064394
- Complex of 3 interactors (ubiquitination reaction; TRIM62 as enzyme, UBE2D2 as enzyme, TRIM62 as enzyme target). ubiquitinase assay, PMID 23402750
- Complex of 3 interactors (ubiquitination; Traip as enzyme, Traip as enzyme target, UBE2D2 as enzyme). enzymatic study, PMID 17544371
- Complex of 3 interactors (ubiquitination; XIAP as enzyme, UBE2D2 as enzyme, CASP3 as enzyme target). ubiquitination reaction, PMID 11447297
- Complex of 4 interactors (physical interaction). ubiquitination reaction, PMID 17460044
- Complex of 4 interactors (ubiquitination reaction; TRIM23 as enzyme, UBA1 as enzyme, UBE2D2 as enzyme). enzymatic study, PMID 20724660
- Complex of 4 interactors (ubiquitination; NFKBIA as enzyme target, UBE2D2 as enzyme). ubiquitination reaction, PMID 10329681
- Complex of 4 interactors (ubiquitination; RNF125 as enzyme, DDX58 as enzyme target, UBA1 as enzyme, UBE2D2 as enzyme). ubiquitination reaction, PMID 17460044
- UBE2D2 interacts with BIRC3 (physical association). anti tag coimmunoprecipitation, kidney cell line, PMID 12525502
- Ubiquitination reaction involving UBE2D2 and Traip (ubiquitination). enzymatic study, PMID 17544371